Curated chemical-gene interactions, Comparative Toxicogenomics Database
Organism: Xenopus laevis

Interactions in context:
- the compound inhibits the reaction [[6-fluorotestosterone co-treated with Norgestrel] binds to and results in increased activity of AR.L protein] (PMID 33049310)
- the compound binds to and results in increased activity of ESR1.L protein (PMID 33049310)
- the compound binds to and results in increased activity of ESR2.L protein (PMID 33049310)

Compound: dimethomorph (MeSH C076154)
